Relations of Homo sapiens HEPACAM2 in Comparative Toxicogenomics Database, through Pathway Commons

HEPACAM2 is affected by S-(1,2-dichlorovinyl)-L-cysteine [PMID 35811015]; aflatoxin B1 [PMID 27153756]; aflatoxin M1 [PMID 30928695]; benzo[a]pyrene [PMID 27901495]; bisphenol A [PMID 31601247]; bisphenol F [PMID 31601247]; fonofos [PMID 22847954]; fulvestrant [PMID 31601247]; lipopolysaccharide [PMID 35811015]; parathion [PMID 22847954]; perfluorooctane-1-sulfonic acid [PMID 25812627]; perfluorooctanoic acid [PMID 25812627]; terbufos [PMID 22847954]; valproic acid [PMID 29154799].